Leucine Biosynthesis (SEED subsystem)

Functional roles, each with the reactions it catalyses.

Branched-chain amino acid aminotransferase (EC 2.6.1.42)
  2-Oxoglutarate + L-Leucine <=> L-Glutamate + 4MOP (rxn00806)
  2-Oxoglutarate + L-Valine <=> L-Glutamate + 3-Methyl-2-oxobutanoate (rxn00903)
  2-Oxoglutarate + L-Isoleucine <=> L-Glutamate + 3MOP (rxn01575)
2-isopropylmalate synthase (EC 2.3.3.13)
  CoA + H+ + 2-Isopropylmalate <=> H2O + Acetyl-CoA + 3-Methyl-2-oxobutanoate (rxn00902)
3-isopropylmalate dehydratase large subunit (EC 4.2.1.33)
  2-Isopropylmalate <=> H2O + 2-Isopropylmaleate (rxn02789)
  3-Isopropylmalate <=> H2O + 2-Isopropylmaleate (rxn02811)
3-isopropylmalate dehydratase small subunit (EC 4.2.1.33)
  2-Isopropylmalate <=> H2O + 2-Isopropylmaleate (rxn02789)
  3-Isopropylmalate <=> H2O + 2-Isopropylmaleate (rxn02811)
3-isopropylmalate dehydrogenase (EC 1.1.1.85)
  NAD + 3-Isopropylmalate <=> NADH + H+ + 2-isopropyl-3-oxosuccinate (rxn03062)

Class: Amino Acids and Derivatives > Branched-chain amino acids